MNXR134718: R06691

Reaction: 13-deoxycarminomycin = 13-dihydrocarminomycin
Not balanced or not checked.
Compounds:
- 13-deoxycarminomycin (MNXM5424; chebi:140329), C26H30NO9, charge 1, SMILES CC[C@]1(O)CC2=C(C(O)=C3C(=O)C4=C(O)C=CC=C4C(=O)C3=C2O)[C@@H](O[C@H]2C[C@H]([NH3+])[C@H](O)[C@H](C)O2)C1
- 13-dihydrocarminomycin (MNXM739323; chebi:140330), C26H30NO10, charge 1, SMILES C[C@@H]1O[C@@H](O[C@H]2C[C@](O)([C@@H](C)O)CC3=C2C(O)=C2C(=O)C4=C(O)C=CC=C4C(=O)C2=C3O)C[C@H]([NH3+])[C@@H]1O

The same reaction in each source database:
- ModelSEED rxn04523 (R06691): 13-Deoxycarminomycin = 13-Dihydrocarminomycin
